# VAMP4
Organism: Homo sapiens
Identifier: O75379
Protein name: Vesicle-associated membrane protein 4

Regulation collected from pathway and interaction resources:
CSNK2A1 (Casein kinase II subunit alpha) activates VAMP4 [HPRD, HPRD-phos, PhosphoPoint, PhosphoSite, SIGNOR, iPTMnet, phosphoELM; PMID 14608369, 15345747, 18452278, 18578522, 18669648, 18691976, 19651622, 19664994, 20058876, 20068231, 20166139, 17081983]
CSNK2A2 (Casein kinase II subunit alpha') acts on VAMP4 [HPRD, PhosphoPoint, PhosphoSite, phosphoELM; PMID 14608369, 15345747, 17081983]
AR (Androgen receptor) regulates transcription of VAMP4 [HTRIdb; PMID 20610535]
FOXP3 (Forkhead box protein P3) regulates transcription of VAMP4 [HTRIdb; PMID 20554955]
NR1I2 (Nuclear receptor subfamily 1 group I member 2) induces transcription of VAMP4 [HTRI, HTRIdb, DoRothEA confidence D; PMID 19129222]
hsa-miR-31 targets the mRNA of VAMP4 [miRecords; PMID 20980827]
hsa-miR-31* targets the mRNA of VAMP4 [miRecords; PMID 20980827]
Phosphorylation at Ser30 by CSNK2A1 [HPRD, KEA, PhosphoSite, SIGNOR, phosphoELM; PMID 14608369, 15345747, 18452278, 18578522, 18669648, 18691976, 19651622, 19664994, 20058876, 20068231, 20166139, 17081983]; CSNK2A2 [HPRD, KEA, PhosphoSite, phosphoELM; PMID 14608369, 15345747, 17081983]
Binding partners, no direction known: AP1M1 [HINT, HPRD, SPIKE; PMID 11598115, 14608369, 16189514]; STX12 [HINT, Lit-BM-17; PMID 17159904, 33961781, 26186194]; STX16 [HPRD, HuRI; PMID 11839770]; STX4 [HINT, HPRD, HuRI, IntAct, SPIKE; PMID 33961781, 16189514, 25416956, 32296183]; STX6 [HINT, HPRD, IntAct, SPIKE; PMID 19557002, 25419848, 33961781, 10359608, 11839770, 16189514]

Intercellular roles and location: intracellular, transmembrane, transmembrane predicted